# 3-hydroxyacyl-CoA dehydratase PHS1 (PHS1, YJL097W, UniProt P40857); also called HACD, PTPLA homolog involved in sphingolipid biosynthesis protein 1

Organism: Saccharomyces cerevisiae S288C
EC: 4.2.1.134
Location: Endoplasmic reticulum membrane; Multi-pass membrane protein. Vacuole membrane; Multi-pass membrane protein
General function: Involved in enoyl-CoA hydratase activity
Specific function: Responsible for the dehydration step in very long-chain fatty acids (VLCFAs) synthesis

## Reactions
3-hydroxyacyl-CoA <=> trans-2,3-didehydroacyl-CoA + water

## Metabolites
water

## References
PMID 7871887, PMID 8641269, PMID 17322287, PMID 14562095, PMID 16847258, PMID 17719544, PMID 18272525